Pathway: 1,4-dihydroxy-2-naphthoate biosynthesis
Organism: Salinibacter ruber (strain DSM 13855 / M31)

Class: Quinol/quinone metabolism

Sub-pathway: 1,4-dihydroxy-2-naphthoate from chorismate
Step 2 of 7: 2-succinyl-5-enolpyruvyl-6-hydroxy-3-cyclohexene-1-carboxylate synthase, gene menD (SRU_1351), UniProt Q2S2V6, EC 2.2.1.9
  isochorismate + 2-oxoglutarate + H(+) = 5-enolpyruvoyl-6-hydroxy-2-succinyl-cyclohex-3-ene-1-carboxylate + CO2 [RHEA:25593]
  Cofactors: Mg(2+), Mn(2+), thiamine diphosphate
  Evidence for the pathway: by sequence model
